Pathway figure: Autophagy signaling overview
Paper: S-Nitrosylation of Bcl-2 Negatively Affects Autophagy in Lung Epithelial Cells. Clayton Wright, et al. J Cell Biochem. ;117(2):521-532. PMC4715592, F8
Possible Homo sapiens genes, matched automatically to the figure's text: BCL2, BECN1, GTF2H1, SQSTM1, KHDRBS1, NUP62, DCTN4, NBR1

Caption: Autophagy signaling overview. The illustration identifies the proposed autophagy mechanism that occurs in Beas-2B and B-Cr cells after Cr(VI) treatment. An increase in NO levels can trigger a Bcl-2-mediated autophagy or apoptosis pathway. High levels of NO expression can lead to S-nitrosylation of Bcl-2; a process that stabilizes the Bcl-2-Beclin-1 complex thereby preventing the release of the Beclin-1 protein which is needed for autophagy initiation. This in turn will prevent the fusion of the LC3-II-containing autophagosome and the lysosome; a terminal step in the autophagic process.
